a long-chain fatty acid + ATP + H(+) = a long-chain fatty acyl-AMP + diphosphate
Rhea reaction RHEA:52336

Left side:
- a long-chain fatty acid [long-chain fatty acid anion]: CHEBI:57560; formula CO2R, charge -1; SMILES *C(=O)[O-]
- ATP [ATP(4−)]: CHEBI:30616; formula C10H12N5O13P3, charge -4; SMILES Nc1ncnc2c1ncn2[C@@H]1O[C@H](COP(=O)([O-])OP(=O)([O-])OP(=O)([O-])[O-])[C@@H](O)[C@H]1O
- H(+) [hydron]: CHEBI:15378; formula H, charge 1; SMILES [H+]
Right side:
- a long-chain fatty acyl-AMP [long-chain fatty acyl-AMP(1−)]: CHEBI:136562; formula C11H12N5O8PR, charge -1; SMILES *C(=O)OP(=O)([O-])OC[C@H]1O[C@@H](n2cnc3c(N)ncnc32)[C@H](O)[C@@H]1O
- diphosphate [diphosphate(3−)]: CHEBI:33019; formula HO7P2, charge -3; SMILES O=P([O-])([O-])OP(=O)([O-])O
Reaction SMILES (left to right): *C(=O)[O-].NC1=NC=NC2=C1N=CN2[C@@H]1O[C@H](COP(=O)([O-])OP(=O)([O-])OP(=O)([O-])[O-])[C@@H](O)[C@H]1O.[H+]>>*C(=O)OP(=O)([O-])OC[C@H]1O[C@@H](N2/C=N\C3=C2N=CN=C3N)[C@H](O)[C@@H]1O.O=P([O-])([O-])OP(=O)([O-])O
Status: approved, chemically balanced.
Cross-references: MetaCyc RXN-17251
Comment: RHEA:52336 part of RHEA:10696 RHEA:52336 part of RHEA:45588 RHEA:52336 part of RHEA:64660
Specific form of: a fatty acid + ATP + H(+) = a fatty acyl-AMP + diphosphate (RHEA:44600)
General form of 4 reaction(s):
- tetradecanoate + ATP + H(+) = tetradecanoyl-AMP + diphosphate (RHEA:43704)
- hexadecanoate + ATP + H(+) = hexadecanoyl-AMP + diphosphate (RHEA:43708)
- eicosanoate + ATP + H(+) = icosanoyl-AMP + diphosphate (RHEA:59192)
- docosanoate + ATP + H(+) = docosanoyl-AMP + diphosphate (RHEA:59200)

Enzymes curated in Swiss-Prot (7 proteins, 4 organisms):
- Mycobacterium tuberculosis (strain ATCC 25618 / H37Rv): fadD10, Medium/long-chain-fatty-acid--[acyl-carrier-protein] ligase FadD10 (P9WQ55; physiological direction left-to-right; curator inference; PMID:22451903, PMID:23625916); fadD28, Long-chain-fatty-acid--AMP ligase FadD28 (P9WQ59; physiological direction left-to-right; experimental; PMID:24831705); car, Carboxylic acid reductase (Q50631; physiological direction left-to-right; experimental; PMID:19182784)
- Mycobacterium bovis (strain ATCC BAA-935 / AF2122/97): fadD28, Long-chain-fatty-acid--AMP ligase FadD28 (Q02278; physiological direction left-to-right; by similarity)
- Mycobacterium marinum (strain ATCC BAA-535 / M): fadD28, Long-chain-fatty-acid--AMP ligase FadD28 (B2HIM0; physiological direction left-to-right; by similarity)
- Mycobacterium tuberculosis (strain CDC 1551 / Oshkosh): fadD10, Medium/long-chain-fatty-acid--[acyl-carrier-protein] ligase FadD10 (P9WQ54; physiological direction left-to-right; by similarity); fadD28, Long-chain-fatty-acid--AMP ligase FadD28 (P9WQ58; physiological direction left-to-right; by similarity)

Literature: PMID:16582482, PMID:25561717, PMID:19182784, PMID:9098059, PMID:24831705
